MNXR181044: alcohol dehydrogenase [NAD(P)+]

Reaction: NADH + decanal = (-)-menthol + NAD(+)
Not balanced or not checked.
Compounds:
- NADH (MNXM10; chebi:57945), C21H27N7O14P2, charge -2, SMILES NC(=O)C1=CN([C@@H]2O[C@H](COP(=O)([O-])OP(=O)([O-])OC[C@H]3O[C@@H](N4C=NC5=C4N=CN=C5N)[C@H](O)[C@@H]3O)[C@@H](O)[C@H]2O)C=CC1
- decanal (MNXM7260; chebi:31457), C10H20O, charge 0, SMILES CCCCCCCCCC=O
- (-)-menthol (MNXM1346; chebi:15409), C10H20O, charge 0, SMILES CC(C)[C@@H]1CC[C@@H](C)C[C@H]1O
- NAD(+) (MNXM8; chebi:57540), C21H26N7O14P2, charge -1, SMILES NC(=O)C1=CC=C[N+]([C@@H]2O[C@H](COP(=O)([O-])OP(=O)([O-])OC[C@H]3O[C@@H](N4C=NC5=C4N=CN=C5N)[C@H](O)[C@@H]3O)[C@@H](O)[C@H]2O)=C1
EC numbers: 1.1.1.71 (alcohol dehydrogenase [NAD(P)(+)])

The same reaction in each source database:
- ModelSEED rxn35706 (alcohol dehydrogenase [NAD(P)+]; ALCOHOL-DEHYDROGENASE-NADP+-RXN.c.metaexp.--MENTHOL_CPD-8490_NAD_NADH; alcohol dehydrogenase [NAD(P)]; alcohol:NAD(P)+ oxidoreductase; aldehyde reductase (NADPH/NADH); retinal reductase): NAD + H+ + L-Menthol = NADH + Decanal
